Pathway figure: Pharmacology network-based drug repurposing for CMT1A disease
Paper: Polytherapy with a combination of three repurposed drugs (PXT3003) down-regulates Pmp22 over-expression and improves myelination, axonal and functional parameters in models of CMT1A neuropathy. Ilya Chumakov, et al. Orphanet J Rare Dis. 2014;9:201. PMC4279797, F1
Possible Homo sapiens genes, matched automatically to the figure's text: PENK, PDYN, FLNA, GAL, IGF1, EGR2, PMP22, TRPV1, SRC, BCL2

Caption: Pharmacology network-based drug repurposing for CMT1A disease. For detailed explanations and abbreviations, see Additional file . (A) Three principal pathways regulating expression of PMP22 gene through extracellular GPCR signalling in Schwann cells. The functional interaction between cAMP pathway, neurosteroid-mediated signalling and PI3K-AKT/ERK kinase cascades, activated by receptor tyrosine kinases, control the expression of PMP22 gene in Schwann cells. Individual drugs are shown in green. Blue shading: cAMP pathway; green shading: neurosteroid-mediated signalling; yellow shading: RTK/PI3K-AKT/ERK kinase cascades. (B) Cytoprotective and neuromodulator actions of PXT3003 drug combination in peripheral neurons. Dysfunction of CMT1A Schwann cells could affect membrane excitability of neuronal cells, leading to abnormal processing of neuronal information, cytotoxicity and axonal loss. GPCRs, modulated by PXT3003 drugs, are well-known regulators of neuronal excitability and pain sensation, are able to activate cytoprotective signalling pathways in different experimental settings, and could preserve functional integrity of peripheral neurons in CMT1 patients. Baclofen, naltrexone and sorbitol are shown in green. Red symbols: established or putative functional targets for PTX3003 drugs. Blue arrows: activation links; red lines: inhibition links; dashed lines: functional effect link is receptor-type specific.
